Cholesterol homeostasis in health and diseases: from mechanisms to targeted therapeutics
Regulation of cholesterol homeostasis in health and diseases: from mechanisms to targeted therapeutics. Yajun Duan, et al. Signal Transduct Target Ther. 2022;7:265. PMC9344793, F1

The pathway for cholesterol biosynthesis. In cholesterol biosynthesis, all the carbon atoms are derived from acetyl-CoA. The biosynthesis of cholesterol can be divided into four stages. (I) Synthesis of mevalonate (MVA). Two molecules of acetyl-CoA are reversely catalyzed by thiolase to form acetoacetyl-CoA. Acetoacetyl-CoA and acetyl-CoA are catalyzed to form 3-hydroxy-3-methylglutaryl coenzyme A (HMG-CoA) by HMG-CoA synthase (HMGCS). Finally, the HMG-CoA is catalyzed by HMG-CoA reductase (HMGCR) to convert to MVA, a step that requires two molecules of NADPH and H+ and determines the rate of cholesterol biosynthesis. (II) Production of isopentenyl pyrophosphate (IPP) and dimethylallyl pyrophosphate (DMAPP). MVA is sequentially phosphorylated twice by mevalonate kinase and phosphomevalonate kinase to produce 5-pyrophosphate mevalonate, which is further decarboxylated by 5-pyrophosphatemevalonate decarboxylase to produce isopentenyl pyrophosphate (IPP). IPP is converted to dimethylallyl pyrophosphate (DMAPP) catalyzed by isopentanoyl pyrophosphate isomerase, and DMAPP is used together with IPP as the starting materials for the third step of cholesterol synthesis. (III) Synthesis of squalene. IPP and DMAPP are condensed by farnesyl transferase to form geranyl pyrophosphate (GPP), followed by a second condensation reaction between GPP and IPP to form farnesyl pyrophosphate (FPP), and finally two molecules of FPP are condensed by squalene synthase to form squalene. (IV) Squalene cyclizes to form lanosterol and subsequently to synthesize cholesterol. Squalene forms a closed loop catalyzed by squalene monooxygenase and 2,3-oxidosqualene lanosterol cyclase to form lanosterol. Lanosterol is converted into cholesterol in more than twenty steps totally

Automatic matches of the figure's words to Mus musculus gene names (unchecked): Hmgcr, oh, Ipp
